Organism: Mus musculus
Source: miRTarBase
Content: experimentally tested microRNA to target interactions; genes are those of the organism named

Repressed targets with strong evidence (1):
- Drd3 (dopamine receptor D3): qRT-PCR, Western blot; PMID 19703567

Tested and not found to be a functional target (1):
- Bdnf (brain derived neurotrophic factor): qRT-PCR, Western blot; PMID 19703567

Weak evidence from HITS-CLIP, PMID 21258322 (9):
Apc2, Armc2, Atp2b2, Cts8, Gnl3l, Ifnar1, Nup214, Tnfrsf26, Zfp444

Weak evidence from HITS-CLIP, PMID 23142080 (1):
- Meis2 (Meis homeobox 2)

Weak evidence from HITS-CLIP, PMID 23597149 (3):
Mup11, Mup17, Nf2

Weak evidence from HITS-CLIP, PMID 25083871 (3):
Fbxl14, Lins1, Msi2

microRNA: mmu-let-7d-5p
